Caption: (A) 22G-RNA synthesis: In the germline, DRH-3, EGO-1 and CSR-1 localize to perinuclear P Granules, where DRH-3 and EGO-1 initiate the synthesis of 22G-RNAs from transcripts that are important for germline development and early embryogenesis. These 22G-RNAs are loaded onto CSR-1 and can guide the complex to its targets.(B) Initial targeting of genomic loci: In oocytes, CSR-1 22G-RNA complexes move into the nucleus where they target nascent transcripts, possibly by cleaving them. Chromatin modifying factors may associate with CSR-1 complexes to promote local modification of histones at and near CSR-1 target loci, establishing pericentromeric chromatin domains (green nucleosomes). A complex containing EGO-1, DRH-3, and possibly EKL-1 is proposed to amplify the signal in a positive feedback loop, by generating more 22G-RNAs in the nucleus with the CSR-1 22G-RNA-targeted nascent transcripts as the template.(C) Establishment and maintenance of chromatin domains: The CSR-1 22G-RNA dependent chromatin domains containing modified histones (green nucleosomes) may promote the proper binding and organization of other components such as condensins and cohesins in embryo mitotic divisions. Furthermore, these chromatin domains could both help to recruit and restrict the incorporation of the centromeric Histone H3 variant, HPC-3/CENP-A (red nucleosomes) in chromatin domains adjacent to those targeted by CSR-1 22G-RNA complexes. Regions of the chromatin loop out and self-associate, permitting the assembly of a proper planar, rigid kinetochore on the poleward faces of condensed chromosomes. As cell divisions continue, chromatin domains could be maintained epigenetically, possibly even by EKL-1, thus becoming less reliant on CSR-1 22G-RNA activity throughout development.
Paper: The Argonaute CSR-1 and its 22G-RNA co-factors target germline genes and are required for holocentric chromosome segregation. Julie M. Claycomb, et al. Cell. ;139(1):123-134. PMC2766185, F7
Pathway figure: The Argonaute CSR-1 and its 22G-RNA co-factors target germline genes and are required for holocentric chromosome segregation
